tianeptine
Mus musculus, Comparative Toxicogenomics Database, MeSH C050504

Effects on cell and tissue processes:
- Dexamethasone promotes the reaction [tianeptine results in increased protein modification process], in Liver (PMID 2818624)
- tianeptine results in increased protein modification process, in Liver (PMID 2818624)
